TWEAK
Source: NetPath, through Pathway Commons. Organism: Homo sapiens.
Pathway Commons derived these pairs by rule from the database's reactions. Any PMIDs belong to those reactions, and may not test the pair.

Binary relations derived from the pathway's reactions:
- Found in complexes with one another: BIRC2, TRAF2 [PMID 8943045, 15861135].
- Found in complexes with one another: CASP8, RIPK1 [PMID 14681455, 20038679, 22274400].
- BIRC2 interacts with TNFRSF12A [PMID 18606850, 20356846, 21525013].
- CASP8 interacts with FADD [PMID 8681376, 9228018, 9343261, 10894160, 11717445, 12107169 and 58 more].
- CD163 interacts with TNFSF12 [PMID 17548657, 19473660].
- FADD interacts with RIPK1 [PMID 11002422, 11854271, 19060883, 19373245, 19524513, 21052097 and 27 more].
- HDAC1 interacts with RELA [PMID 11564889, 11931769, 12419806, 15192014, 16291753, 16325585 and 9 more].
- NFKB2 interacts with RELB [PMID 12505990, 12709443, 12840022, 14678988, 14743216, 20126461 and 6 more].
- RAC1 interacts with TNFRSF12A [PMID 14573547, 17018610].
- TNFRSF12A interacts with TNFSF12 [PMID 11728344, 16526941, 19241374, 22081603, 23438059]; TRAF1, TRAF3 [PMID 11728344, 12529173, 12767899]; TRAF2 [PMID 11728344, 12529173, 12767899, 18606850, 20356846, 21525013 and 1 more]; TRAF5 [PMID 12529173, 12767899].
- TNFRSF25 interacts with TNFSF12 [PMID 10382740, 11094155].

Genes (17): BIRC2, CASP8, CD163, FADD, HDAC1, NFKB2, RAC1, RELA, RELB, RIPK1, TNFRSF12A, TNFRSF25, TNFSF12, TRAF1, TRAF2, TRAF3, TRAF5